ModelSEED model template for mycobacteria. Each reaction is followed by the functional roles that bring it into a model.

H2O + Adenosine 3-5-bisphosphate => Phosphate + AMP (rxn00137; conditional)
  requires: 3'(2'),5'-bisphosphate nucleotidase (EC 3.1.3.7)
H2O + LACT <=> D-Glucose + Galactose (rxn00816; conditional)
  requires: Beta-galactosidase large subunit (EC 3.2.1.23) OR Beta-galactosidase (EC 3.2.1.23) OR Beta-galactosidase small subunit (EC 3.2.1.23) OR beta-galactosidase (EC 3.2.1.23)
3 H2O + H2S + 3 Oxidizedferredoxin <=> 6 H+ + Sulfite + 3 Reducedferredoxin (rxn05902; conditional)
  requires: Ferredoxin--sulfite reductase, bacillial type (EC 1.8.7.1) OR Ferredoxin--sulfite reductase (EC 1.8.7.1) OR Ferredoxin--sulfite reductase, actinobacterial type (EC 1.8.7.1)
H2O [inside] + ATP [inside] + Nitrate [outside] => ADP [inside] + Phosphate [inside] + H+ [inside] + Nitrate [inside] (rxn05171; conditional)
  requires: ABC-type nitrate/sulfonate/bicarbonate transport systems, periplasmic components
H2O [inside] + ATP [inside] + Taurine [outside] => ADP [inside] + Phosphate [inside] + H+ [inside] + Taurine [inside] (rxn05172; conditional)
  requires: (Alkanesulfonates-binding protein AND Alkanesulfonates ABC transporter ATP-binding protein AND Alkanesulfonates transport system permease protein) OR ABC-type nitrate/sulfonate/bicarbonate transport systems, periplasmic components OR Taurine transport ATP-binding protein tauB OR Taurine-binding periplasmic protein tauA OR Taurine transport system permease protein tauC
O2 + Taurine + FMNH2 => H2O + FMN + Sulfite + Aminoacetaldehyde (rxn05737; conditional)
  requires: Alkanesulfonate monooxygenase (EC 1.14.14.5)
H2O [inside] + ATP [inside] + butanesulfonate [outside] => ADP [inside] + Phosphate [inside] + H+ [inside] + butanesulfonate [inside] (rxn05512; conditional)
  requires: Alkanesulfonates-binding protein AND Alkanesulfonates ABC transporter ATP-binding protein AND Alkanesulfonates transport system permease protein
O2 + FMNH2 + butanesulfonate => H2O + FMN + Sulfite + Butanal (rxn08470; conditional)
  requires: Alkanesulfonate monooxygenase (EC 1.14.14.5)
H2O [inside] + ATP [inside] + ethanesulfonate [outside] => ADP [inside] + Phosphate [inside] + H+ [inside] + ethanesulfonate [inside] (rxn05552; conditional)
  requires: Alkanesulfonates-binding protein AND Alkanesulfonates ABC transporter ATP-binding protein AND Alkanesulfonates transport system permease protein
O2 + FMNH2 + ethanesulfonate => H2O + FMN + Acetaldehyde + Sulfite (rxn08469; conditional)
  requires: Alkanesulfonate monooxygenase (EC 1.14.14.5)
H2O [inside] + ATP [inside] + hexanesulfonate [outside] => ADP [inside] + Phosphate [inside] + H+ [inside] + hexanesulfonate [inside] (rxn05585; conditional)
  requires: Alkanesulfonates-binding protein AND Alkanesulfonates ABC transporter ATP-binding protein AND Alkanesulfonates transport system permease protein
O2 + FMNH2 + hexanesulfonate => H2O + FMN + Sulfite + hexanal (rxn10067; conditional)
  requires: Alkanesulfonate monooxygenase (EC 1.14.14.5)
H2O [inside] + ATP [inside] + Isethionate [outside] => ADP [inside] + Phosphate [inside] + H+ [inside] + Isethionate [inside] (rxn05594; conditional)
  requires: Alkanesulfonates-binding protein AND Alkanesulfonates ABC transporter ATP-binding protein AND Alkanesulfonates transport system permease protein
O2 + FMNH2 + Isethionate => H2O + FMN + Sulfite + Glycolaldehyde (rxn08467; conditional)
  requires: Alkanesulfonate monooxygenase (EC 1.14.14.5)
H2O [inside] + ATP [inside] + L-Cysteate [outside] => ADP [inside] + Phosphate [inside] + H+ [inside] + L-Cysteate [inside] (rxn05599; conditional)
  requires: Alkanesulfonates-binding protein AND Alkanesulfonates ABC transporter ATP-binding protein AND Alkanesulfonates transport system permease protein
H2O [inside] + ATP [inside] + MOPS [outside] => ADP [inside] + Phosphate [inside] + H+ [inside] + MOPS [inside] (rxn05620; conditional)
  requires: Alkanesulfonates-binding protein AND Alkanesulfonates ABC transporter ATP-binding protein AND Alkanesulfonates transport system permease protein
H2O [inside] + ATP [inside] + methanesulfonate [outside] => ADP [inside] + Phosphate [inside] + H+ [inside] + methanesulfonate [inside] (rxn05621; conditional)
  requires: Alkanesulfonates-binding protein AND Alkanesulfonates ABC transporter ATP-binding protein AND Alkanesulfonates transport system permease protein
H2O [inside] + ATP [inside] + Sulfoacetate [outside] => ADP [inside] + Phosphate [inside] + H+ [inside] + Sulfoacetate [inside] (rxn05656; conditional)
  requires: Alkanesulfonates-binding protein AND Alkanesulfonates ABC transporter ATP-binding protein AND Alkanesulfonates transport system permease protein
O2 + FMNH2 + Sulfoacetate => H2O + Glyoxalate + FMN + Sulfite (rxn08471; conditional)
  requires: Alkanesulfonate monooxygenase (EC 1.14.14.5)

The pathway above is Sulfur Metabolism.